Pathway figure: Thermosensitive Bi‐Adjuvant Hydrogel Triggers Epitope Spreading to Promote the Anti‐Tumor Efficacy of Frameshift Neoantigens
Paper: A Thermosensitive Bi‐Adjuvant Hydrogel Triggers Epitope Spreading to Promote the Anti‐Tumor Efficacy of Frameshift Neoantigens. Yaohua Ke, et al. Adv Sci (Weinh). 2024 Apr;11(14):2306889. PMC11005695, S1
Text mining of the figure suggests these Homo sapiens genes: CGAS, STING1, NHS, CXCL1, TLR7, TRAF6, TBK1, IRF7, IRF3

Caption: Schematic illustration of the thermosensitive bi‐adjuvant hydrogel (FSP‐RZ‐BPH). a) Formation of FSP‐RZ‐BPH. The schematic diagram shows that R848, Zn2+ and FSPs are separately loaded on the BSA‐PEG to form a hydrogel skeleton, and its aqueous solution can form a hydrogel at 37 °C. b) Mechanism of synergistic proinflammatory effect of R848 + Zn2+ (RZ). R848 is a TLR7/8 agonist, which inhibits the degradation of STING by activating NF‐κB molecules, thereby promoting the Zn2+‐activated cGAS‐STING pathway. c) Schematic diagram to illustrate the immune response induced by FSP‐RZ‐BPH in vivo. Combined application of RZ can not only directly activate intratumoral reactive oxygen species (ROS), but also have pro‐inflammatory effects on DCs, T cells, NK cells and macrophages. Activation of DCs promotes the presentation of FSPs, generating a large number of effector T cells in the lymph nodes, which eventually leads to the increase of tumor‐infiltrating NRTs to kill tumor cells. In particular, sufficient tumor neoantigens released by ROS‐induced tumor cell death and the sustained immune activation of FSP‐RZ‐BPH endows T cells epitope spreading to maintain long‐term anti‐tumor immune responses.
